Curated chemical-gene interactions, Comparative Toxicogenomics Database
Organism: Cyprinus carpio

Interactions in context:
- [the compound co-treated with the compound Dioxide] results in increased expression of CAT protein (PMID 26079203)
- [the compound co-treated with the compound Dioxide] results in increased expression of GSR protein (PMID 26079203)
- [the compound co-treated with the compound Dioxide] results in increased expression of HSP70L mRNA (PMID 26079203)
- [the compound co-treated with the compound Dioxide] results in increased expression of HSP70L protein (PMID 26079203)
- [the compound co-treated with the compound Dioxide] results in increased expression of HSP90AB1 mRNA (PMID 26079203)
- [the compound co-treated with the compound Dioxide] results in increased expression of HSP90AB1 protein (PMID 26079203)
- [the compound co-treated with the compound Dioxide] results in increased expression of HSPD1 mRNA (PMID 26079203)
- [the compound co-treated with the compound Dioxide] affects the activity of MMP2 protein (PMID 26079203)
- [the compound co-treated with the compound Dioxide] affects the expression of MMP2 mRNA (PMID 26079203)
- [the compound co-treated with the compound Dioxide] results in increased activity of MMP9 protein (PMID 26079203)
- [the compound co-treated with the compound Dioxide] results in increased expression of MMP9 mRNA (PMID 26079203)
- [the compound co-treated with the compound Dioxide] results in increased expression of PTGS2A protein (PMID 26079203)

Effects on cell and tissue processes:
- [the compound co-treated with the compound Dioxide] affects glutathione metabolic process, in Liver (PMID 26079203)
- [[the compound co-treated with the compound Dioxide] affects glutathione metabolic process] which results in decreased abundance of Glutathione, in Liver (PMID 26079203)
- [the compound co-treated with the compound Dioxide] results in increased lipid oxidation, in Liver (PMID 26079203)
- [the compound co-treated with the compound Dioxide] results in increased positive regulation of cellular response to oxidative stress, in Liver (PMID 26079203)
- [the compound co-treated with the compound Dioxide] results in increased positive regulation of glutathione peroxidase activity, in Liver (PMID 26079203)
- [the compound co-treated with the compound Dioxide] results in increased positive regulation of superoxide dismutase activity, in Liver (PMID 26079203)
- [the compound co-treated with the compound Dioxide] results in increased protein oxidation, in Liver (PMID 26079203)

Compound: Silicon (MeSH D012825)
